Pathway figure: Apoptotic signaling pathway mediated by NGF withdrawal
Paper: Evidence for a Role of Mixed Lineage Kinases in Neuronal Apoptosis. Mónica Mota, et al. J Neurosci. 2001 Jul 15;21(14):4949-4957. PMC6762862, F7
Automatic matches of the figure's words to Homo sapiens gene names (unchecked): MAPK8, MAPK9, MAPK10, JUN, CDC42, MAP2K7, MAP3K11, MAP2K4, MAP3K5, NGF

Caption: A model for the apoptotic signaling pathway mediated by NGF withdrawal. Removal of the survival agent, NGF, activates the small GTPase Cdc42. Activated Cdc42 leads to the activation of ASK1 and MLK3. Activation of MLK3 requires two steps: dimerization (1) and autophosphorylation (2); then it translocates to the plasma membrane. Activation of ASK1 and/or MLK3 leads to an increase in JNK activity via the formation of a multiprotein complex. Phosphorylation of c-Jun activates its transcriptional activity, which then turns on the transcription of genes that are necessary for neuronal apoptosis to proceed.
